Activation, Glutamate-gated chloride channels leads to Increase, CNS Neural cell death
Key event relationship 3085, AOP-Wiki
Upstream event: Activation, Glutamate-gated chloride channels
Downstream event: Increase, CNS Neural cell death

Part of:
- Neuron defect induced early behavioral change (AOP 471)